Equation: isoxazolin-5-one + O-acetyl-L-serine = 3-(5-oxoisoxazolin-4-yl)-L-alanine + acetate + H(+)
Left side:
- isoxazolin-5-one: CHEBI:76851; formula C3H3NO2, charge 0; SMILES O=c1cc[nH]o1
- O-acetyl-L-serine [O-acetyl-L-serine zwitterion]: CHEBI:58340; formula C5H9NO4, charge 0; SMILES CC(=O)OC[C@H]([NH3+])C(=O)[O-]
Right side:
- 3-(5-oxoisoxazolin-4-yl)-L-alanine [3-(5-oxoisoxazolin-4-yl)-L-alanine zwitterion]: CHEBI:76856; formula C6H8N2O4, charge 0; SMILES [NH3+][C@@H](Cc1c[nH]oc1=O)C(=O)[O-]
- acetate: CHEBI:30089; formula C2H3O2, charge -1; SMILES CC(=O)[O-]
- H(+) [hydron]: CHEBI:15378; formula H, charge 1; SMILES [H+]
Reaction SMILES (left to right): O=C1C=CNO1.CC(=O)OC[C@H]([NH3+])C(=O)[O-]>>[NH3+][C@@H](CC1=CNOC1=O)C(=O)[O-].CC(=O)[O-].[H+]
Status: approved, chemically balanced.

Literature: PMID:8889043

Enzyme classification: EC 2.5.1.119, beta-(isoxazolin-5-on-4-yl)-L-alanine synthase
Cross-references: MetaCyc RXN-15247; KEGG R10840
Rhea entry RHEA:39903.
